MNXR150750: 3-oxo-glutaryl-[acp] methyl ester synthase

Reaction: CO2 (MNXM13) + a 3-oxoglutaryl-[acp] methyl ester (MNXM725936) + a soluble [acyl-carrier protein] (MNXM740695) = H(+) (MNXM1) + malonyl-pantetheine-4-phosphorylserine methyl ester residue (MNXM728993) + a malonyl-[acp] (MNXM731939)
Mass and charge balanced.
Compounds:
- CO2 (MNXM13; chebi:16526), CO2, charge 0, SMILES O=C=O
- a 3-oxoglutaryl-[acp] methyl ester (MNXM725936; metacycM:3-Ketoglutaryl-ACP-methyl-ester), C20H31N3O12PS*2, charge -1, SMILES [*]N[C@@H](COP(=O)([O-])OCC(C)(C)[C@@H](O)C(=O)NCCC(=O)NCCSC(=O)CC(=O)CC(=O)OC)C([*])=O
- a soluble [acyl-carrier protein] (MNXM740695; metacycM:ACP), C14H25N3O8PS*2, charge -1, SMILES [*]N[C@@H](COP(=O)([O-])OCC(C)(C)[C@@H](O)C(=O)NCCC(=O)NCCS)C([*])=O
- H(+) (MNXM1; mnx:PROTON), H, charge 1, SMILES [H+]
- malonyl-pantetheine-4-phosphorylserine methyl ester residue (MNXM728993; chebi:78845), C18H29N3O11PS*2, charge -1, SMILES [*]N[C@@H](COP(=O)([O-])OCC(C)(C)[C@@H](O)C(=O)NCCC(=O)NCCSC(=O)CC(=O)OC)C([*])=O
- a malonyl-[acp] (MNXM731939; metacycM:MALONYL-ACP), C17H26N3O11PS*2, charge -2, SMILES [*]N[C@@H](COP(=O)([O-])OCC(C)(C)[C@@H](O)C(=O)NCCC(=O)NCCSC(=O)CC(=O)[O-])C([*])=O
EC numbers: 2.3.1.179 (beta-ketoacyl-[acyl-carrier-protein] synthase II); 2.3.1.41 (beta-ketoacyl-[acyl-carrier-protein] synthase I)

The same reaction in each source database:
- MetaCyc RXN-11474 (3-oxo-glutaryl-[acp] methyl ester synthase): a malonyl-[acp] methyl ester + a malonyl-[acp] + H+ => a 3-oxoglutaryl-[acp] methyl ester + CO2 + a soluble [acyl-carrier protein]
